MNXR164050: reaction in the MetaNetX namespace

Reaction: NADH + 2 Isonicotinoylradical + 3 H(+) + NAD(+) = 2 Isonicotinoyl-NAD adduct
Mass and charge balanced.
Compounds:
- NADH (MNXM10; chebi:57945), C21H27N7O14P2, charge -2, SMILES NC(=O)C1=CN([C@@H]2O[C@H](COP(=O)([O-])OP(=O)([O-])OC[C@H]3O[C@@H](N4C=NC5=C4N=CN=C5N)[C@H](O)[C@@H]3O)[C@@H](O)[C@H]2O)C=CC1
- Isonicotinoylradical (MNXM1100922; chebi:181409), C6H4NO, charge 0, SMILES O=[C]C1=CC=NC=C1
- H(+) (MNXM1; mnx:PROTON), H, charge 1, SMILES [H+]
- NAD(+) (MNXM8; chebi:57540), C21H26N7O14P2, charge -1, SMILES NC(=O)C1=CC=C[N+]([C@@H]2O[C@H](COP(=O)([O-])OP(=O)([O-])OC[C@H]3O[C@@H](N4C=NC5=C4N=CN=C5N)[C@H](O)[C@@H]3O)[C@@H](O)[C@H]2O)=C1
- Isonicotinoyl-NAD adduct (MNXM1372318; keggC:C21759), C27H32N8O15P2, charge 0, SMILES NC(=O)C1=CN([C@@H]2O[C@H](COP(=O)(O)OP(=O)(O)OC[C@H]3O[C@@H](N4C=NC5=C4N=CN=C5N)[C@H](O)[C@@H]3O)[C@@H](O)[C@H]2O)C=CC1C(=O)C1=CC=NC=C1

The same reaction in each source database:
- MetaCyc RXN-18722: 2 isonicotinate acyl radical + NADH + NAD+ => 2 isonicotinate acyl-NADH adduct + H+
